Equation: sordaricin + GDP-6-deoxy-alpha-D-altrose = 4'-O-demethylsordarin + GDP + H(+)
Left side:
- sordaricin [sordaricin(1−)]: CHEBI:140232; formula C20H27O4, charge -1; SMILES CC(C)C1=C[C@H]2C[C@]3(C=O)[C@@H]4CC[C@@H](C)[C@H]4C[C@@]2(CO)[C@]13C(=O)[O-]
- GDP-6-deoxy-alpha-D-altrose [GDP-6-deoxy-α-D-altrose(2−)]: CHEBI:140433; formula C16H23N5O15P2, charge -2; SMILES C[C@H]1O[C@H](OP(=O)([O-])OP(=O)([O-])OC[C@H]2O[C@@H](n3cnc4c(=O)[nH]c(N)nc43)[C@H](O)[C@@H]2O)[C@@H](O)[C@H](O)[C@@H]1O
Right side:
- 4'-O-demethylsordarin [4'-O-demethylsordarin(1−)]: CHEBI:140233; formula C26H37O8, charge -1; SMILES CC(C)C1=C[C@H]2C[C@]3(C=O)[C@@H]4CC[C@@H](C)[C@H]4C[C@@]2(CO[C@@H]2O[C@H](C)[C@@H](O)[C@@H](O)[C@@H]2O)[C@]13C(=O)[O-]
- GDP [GDP(3−)]: CHEBI:58189; formula C10H12N5O11P2, charge -3; SMILES Nc1nc2c(ncn2[C@@H]2O[C@H](COP(=O)([O-])OP(=O)([O-])[O-])[C@@H](O)[C@H]2O)c(=O)[nH]1
- H(+) [hydron]: CHEBI:15378; formula H, charge 1; SMILES [H+]
Reaction SMILES (left to right): [H][C@@]12CC[C@@H](C)[C@@]1([H])C[C@@]1(CO)[C@]3(C(=O)[O-])C(C(C)C)=C[C@@]1([H])C[C@]23C=O.C[C@H]1O[C@H](OP(=O)([O-])OP(=O)([O-])OC[C@H]2O[C@@H](N3C=NC4=C3N=C(N)NC4=O)[C@H](O)[C@@H]2O)[C@@H](O)[C@H](O)[C@@H]1O>>[H][C@@]1(OC[C@@]23C[C@]4([H])[C@H](C)CC[C@@]4([H])[C@@]4(C=O)C[C@]2([H])C=C(C(C)C)[C@]43C(=O)[O-])O[C@H](C)[C@@H](O)[C@@H](O)[C@@H]1O.NC1=NC2=C(N=CN2[C@@H]2O[C@H](COP(=O)([O-])OP(=O)([O-])[O-])[C@@H](O)[C@H]2O)C(=O)N1.[H+]
Status: approved, chemically balanced.

Enzymes curated in Swiss-Prot (1 proteins, 1 organisms):
- Sordaria araneosa (Pleurage araneosa): sdnJ (A0A1B4XBH6; experimental; PMID:27072286)

Literature: PMID:27072286

Enzyme classification: EC 2.4.1.353, sordaricin 6-deoxyaltrosyltransferase
Cross-references: MetaCyc RXN-18996; KEGG R12012
Rhea entry RHEA:11400.
